Organism: Homo sapiens
EC: 2.7.11.25
Location: Cytoplasm; Peripheral membrane protein; Membrane
General function: Involved in magnesium ion binding
Specific function: Activates the JUN N-terminal pathway through activation of the MAP kinase kinase MAP2K7. Acts synergistically with PRDX3 to regulate the activation of NF-kappa-B in the cytosol. This activation is kinase-dependent and involves activating the IKK complex, the IKBKB-containing complex that phosphorylates inhibitors of NF-kappa-B
Domains: Pkinase_Tyr (PF07714)

Associated metabolites:
Magnesium; Adenosine triphosphate; ADP

Gene Ontology:
Function: protein serine/threonine kinase activity; identical protein binding; protein homodimerization activity; protein kinase activity; cation binding; receptor signaling protein serine/threonine kinase activity; map kinase kinase kinase activity; magnesium ion binding; transferase activity; transferase activity, transferring phosphorus-containing groups; kinase activity; nucleoside binding; purine nucleoside binding; adenyl nucleotide binding; adenyl ribonucleotide binding; atp binding; protein binding; catalytic activity; binding; metal ion binding; ion binding
Process: protein amino acid phosphorylation; metabolic process; protein amino acid autophosphorylation; phosphorus metabolic process; cellular metabolic process; phosphorylation; phosphate metabolic process

References:
PMID 14702039, PMID 15489334, PMID 16641997, PMID 17344846, PMID 8274451, PMID 12492477, PMID 11726277, PMID 9353328, PMID 11163770

Protein: Mitogen-activated protein kinase kinase kinase 13 (gene MAP3K13, UniProt O43283, HMDBP08748, locus 3q27); also called Leucine zipper-bearing kinase, MLK, Mixed lineage kinase